Organism: Escherichia coli K-12 MG1655
EC: 3.6.1.26
Location: Cell inner membrane; Single-pass membrane protein
General function: Involved in CDP-diacylglycerol diphosphatase activity
Specific function: CDP-diacylglycerol + H(2)O = CMP + phosphatidate

Reactions
CDP-diacylglycerol + Water <=> Cytidine monophosphate + PA(16:0/16:0)
a CDP-diacylglycerol + Water <=> PA(16:0/16:0) + Cytidine monophosphate + Hydrogen ion

Pathways
Glycerophospholipid metabolism (ec00564)

Metabolites
2,3-Bis(3-hydroxytetradecanoyl)-beta-D-glucosaminyl 1-phosphate; CDP-1,2-didodecanoylglycerol; CDP-1,2-dihexadec-9-enoylglycerol; CDP-1,2-dihexadecanoylglycerol; CDP-1,2-dioctadec-11-enoylglycerol; CDP-1,2-Dioctadecanoylglycerol; CDP-1,2-ditetradec-7-enoylglycerol; CDP-1,2-ditetradecanoylglycerol; Cytidine monophosphate; Hydrogen ion; PA(16:0/16:0); UDP-2,3-Bis(3-hydroxytetradecanoyl)glucosamine; Uridine 5'-monophosphate; Water

Gene Ontology
Component: cell part; membrane
Function: catalytic activity; CDP-diacylglycerol diphosphatase activity; hydrolase activity; hydrolase activity, acting on acid anhydrides; hydrolase activity, acting on acid anhydrides, in phosphorus-containing anhydrides; pyrophosphatase activity
Process: metabolic process; organophosphate metabolic process; phospholipid biosynthetic process; phospholipid metabolic process

References
PMID 9278503, PMID 16738553, PMID 3158524, PMID 2995360, PMID 8346018

Protein: CDP-diacylglycerol pyrophosphatase (cdh, b3918, UniProt P06282); also called CDP-diacylglycerol phosphatidylhydrolase, CDP-diglyceride hydrolase